Reaction: guanosine 3',5'-bis(diphosphate) (MNXM1189) + H(+) (MNXM1) + phosphate (MNXM9) = guanosine 3'-diphosphate 5'-triphosphate (MNXM1561) + H2O (WATER)
Mass and charge balanced.

The same reaction in each source database:
- BiGG: 2 H+ + Phosphate + Guanosine 3',5'-bis(diphosphate) = Guanosine 3'-diphosphate 5'-triphosphate + H2O H2O
- BiGG: H+ + Phosphate + Guanosine 3',5'-bis(diphosphate) = Guanosine 3'-diphosphate 5'-triphosphate + H2O H2O
- KEGG: Guanosine 3'-diphosphate 5'-triphosphate + H2O <=> Guanosine 3',5'-bis(diphosphate) + Orthophosphate
- MetaCyc: H2O + pppGpp => H+ + phosphate + ppGpp
- Rhea: guanosine 3'-diphosphate 5'-triphosphate + H2O = guanosine 3',5'-bis(diphosphate) + phosphate + H(+)
- ModelSEED: H2O + Guanosine 5'-triphosphate,3'-diphosphate = Phosphate + H+ + Guanosine 3',5'-bis(diphosphate)
- VMH: Water + Guanosine 3-diphosphate 5-triphosphate => h + hydrogenphosphate + Guanosine 3,5-bis(diphosphate)

Names: Guanosine 3'-diphosphate 5'-triphosphate 5'-phosphohydrolase; Guanosine-5'-triphosphate,3'-diphosphate diphosphatase; guanosine 3'-diphosphate 5'-triphosphate 5'-phosphohydrolase; Guanosine 3'-diphosphate 5'-triphosphate; Guanosine-5'-triphosphate,3'-diphosphate pyrophosphatase; R03409; guanosine 5'-triphosphate 3'-diphosphate 5'-phosphatase; guanosine 5'-triphosphate-3'-diphosphate 5'-phosphohydrolase; guanosine pentaphosphatase; guanosine pentaphosphate phosphatase; guanosine pentaphosphate phosphohydrolase; guanosine-5'-triphosphate,3'-diphosphate diphosphatase; guanosine-5'-triphosphate,3'-diphosphate phosphatase; guanosine-5'-triphosphate-3'-diphosphate 5'-phosphohydrolase; pppGpp 5'-phosphohydrolase; rxn527_p; exopolyphosphatase
EC numbers: 3.6.1.11 (exopolyphosphatase); 3.6.1.40 (guanosine-5'-triphosphate,3'-diphosphate diphosphatase)
Source identifiers: BiGG GDTP, BiGG GTPDPDP, KEGG R03409, MetaCyc PPPGPPHYDRO-RXN, Rhea 13073, ModelSEED rxn02449, ModelSEED rxn33412, VMH GTPDPDP
MetaNetX MNXR100099
